CRE-binding bZIP protein SKO1 (SKO1, YNL167C, UniProt Q02100)

Organism: Saccharomyces cerevisiae S288C
General function: positive regulation of transcription from RNA polymerase II promoter in response to osmotic stress
Specific function: Binds to the CRE motif 5'-TGACGTCA-3' and acts as a repressor of transcription of the SUC2 gene and most probably other genes.

Pathways:
Stress-activated signalling pathways: high osmolarity test 1 (PW002773)

Gene Ontology:
Function: transcriptional repressor activity, RNA polymerase II core promoter proximal region sequence-specific binding; negative regulation of transcription from RNA polymerase II promoter; transcriptional repressor activity, RNA polymerase II transcription factor binding; positive regulation of transcription from RNA polymerase II promoter in response to osmotic stress; mitogen-activated protein kinase binding; cytosol; nucleus; RNA polymerase II core promoter proximal region sequence-specific DNA binding; RNA polymerase II repressing transcription factor binding; RNA polymerase II transcription factor activity, sequence-specific transcription regulatory region DNA binding; transcriptional activator activity, RNA polymerase II core promoter proximal region sequence-specific binding